# Maltotriose
KEGG compound C01835
Also called: Amylotriose

## Properties
  Formula: C18H32O16
  Exact mass: 504.1690
  Mol weight: 504.44

## Reactions
  2 alpha-Isomaltosyl-(1->4)-maltotriose <=> alpha-Isomaltosyl-(1->3)-alpha-isomaltosyl-(1->4)-maltotriose + Maltotriose (R12984, EC 2.4.1.387)
  alpha-Isomaltosyl-(1->3)-alpha-isomaltosyl-(1->4)-maltotriose <=> Cyclobis-1,6-alpha-nigerosyl + Maltotriose (R12985, EC 2.4.1.387)

## Pathways
  ABC transporters (map02010)
  Carbohydrate digestion and absorption (map04973)

## Cross-references
  CAS: 1109-28-0
  PubChem: 4954
  ChEBI: 27931 61993
  PDB-CCD: 38J[PDBj] MLR[PDBj]
  J-GLOBAL: J208.710C
